Relations of Homo sapiens FERRY3 in Comparative Toxicogenomics Database, through Pathway Commons

FERRY3 is affected by 1-chloro-2,4-dinitrobenzene [PMID 17374397]; 17beta-estradiol [PMID 31614463]; 4-(ethoxymethylene)-2-phenyloxazol-5-one [PMID 17374397]; N(alpha)-methyl-L-tryptophan [PMID 31054353]; Vitamin E [PMID 19244175]; aflatoxin B1 [PMID 27153756]; aflatoxin M1 [PMID 30928695]; atrazine [PMID 22378314]; benzo[a]pyrene [PMID 20064835, 26238291]; cisplatin [PMID 27594783]; cyclosporin A [PMID 20106945]; dicrotophos [PMID 28302478]; dioxygen [PMID 24236059]; doxorubicin [PMID 29803840]; eugenol [PMID 17374397]; iron dichloride [PMID 35984750]; kojic acid [PMID 16595896]; methyl methanesulfonate [PMID 23649840]; methylmercury chloride [PMID 28001369]; methylparaben [PMID 31745603]; quinolin-8-ol [PMID 21632981]; sunitinib [PMID 31533062]; urethane [PMID 28818685]; valproic acid [PMID 23179753, 25979313, 29154799]; vorinostat [PMID 27188386].